Cyclin D1 stability is regulated by ubiquitination-dependent proteasomal degradation
Targeting the degradation of cyclin D1 will help to eliminate oncogene addiction. James T. Lee, et al. Cell Cycle. ;9(5):857-858. PMC3684179, F1

Cyclin D1 stability is regulated by ubiquitination-dependent proteasomal degradation. In normal cells, cyclin D1 degradation allows for normal G1 to S phase progression. In cancer cells, the cyclin D1 ubiquitination pathway is impaired by defects in the E3 ligase or upregulation of USP2, leading to cyclin D1 accumulation, accelerating G1 to S phase progression and increasing tumorigenesis.

Candidate Homo sapiens genes, from OCR of the figure and alias matching: FBXW8, CCND1, USP2
Candidate Mus musculus genes, from OCR of the figure and alias matching: Fbxw8, Ccnd1, Usp2
